11-cis-Dehydroretinal (cpd03515) in ModelSEED biochemistry

formula C20H26O, charge 0, mass 282.0; SMILES CC1=C(/C=C/C(C)=C/C=C\C(C)=C\C=O)C(C)(C)CC=C1; InChIKey QHNVWXUULMZJKD-IOUUIBBYSA-N

Synonyms: 11-cis-3,4-didehydroretinal; 11-cis-3-dehydroretinal

KEGG C05919; MetaCyc CPD-14330

Formed in:
- Retinene 2 <=> 11-cis-Dehydroretinal (rxn03416)
Consumed in:
- 11-cis-Dehydroretinal <=> Porphyropsin (rxn03418)